Trimetazidine
Homo sapiens, Comparative Toxicogenomics Database, MeSH D014292

Effects on cell and tissue processes:
- Trimetazidine results in decreased cellular metabolic process, in MCF-7 Cells (PMID 37591408)
